OptFlux repository model iCyn731: genome-scale metabolic model of an organism that the file does not name

The model has 1306 reactions, 1299 metabolites and 730 genes. Metabolites by compartment: cytosol 1153, periplasm 72, extracellular 57, thylakoid Lumen 9, carboxysome 8.
The model file names no subsystems; reactions are grouped by the subsystem or pathway that their identifiers have in BiGG, VMH, KEGG or MetaCyc, so a group may be only a fragment of its pathway.

Subsystems (reactions, genes):
- Reactions with no subsystem: 299, 161
- Transport: 115, 74
- Purine metabolism: 64, 47
- Exchange and demand reactions: 56, 0
- Pyrimidine metabolism: 55, 28
- Porphyrin and chlorophyll metabolism: 49, 43
- Fatty acid biosynthesis: 38, 15
- Metabolism of xenobiotics by cytochrome P450: 25, 7
- Fatty acid elongation: 22, 4
- Arginine and proline metabolism: 20, 16
- Aminoacyl-tRNA biosynthesis: 19, 23
- Cysteine and methionine metabolism: 19, 14
- Glycolysis / Gluconeogenesis: 18, 21
- Amino sugar and nucleotide sugar metabolism: 17, 13
- Phenylalanine, tyrosine and tryptophan biosynthesis: 17, 16
- Carotenoid biosynthesis: 16, 7
- Folate biosynthesis: 16, 12
- Valine, leucine and isoleucine biosynthesis: 16, 9
- Nicotinate and nicotinamide metabolism: 15, 13
- Pentose phosphate pathway: 15, 16
- Alanine, aspartate and glutamate metabolism: 14, 19
- Glycine, serine and threonine metabolism: 14, 13
- Terpenoid backbone biosynthesis: 14, 9
- Oxidative Phosphorylation: 12, 20
- Ubiquinone and other terpenoid-quinone biosynthesis: 12, 18
- Glyoxylate and dicarboxylate metabolism: 11, 16
- Photosynthesis: 11, 46
- Starch and sucrose metabolism: 11, 8
- Valine, leucine and isoleucine degradation: 11, 7
- Fatty Acid Degradation: 11, 5
- Pantothenate and CoA biosynthesis: 10, 9
- Histidine metabolism: 10, 9
- Lysine biosynthesis: 9, 8
- Riboflavin metabolism: 9, 5
- alpha-Linolenic acid metabolism: 9, 3
- One carbon pool by folate: 8, 7
- Pyruvate metabolism: 8, 10
- Fructose and mannose metabolism: 7, 10
- Lipopolysaccharide biosynthesis: 7, 7
- Thiamine metabolism: 7, 10
- Flavonoid biosynthesis: 7, 1
- Streptomycin biosynthesis: 6, 7
- Carbon fixation in photosynthetic organisms: 6, 10
- Glycerophospholipid metabolism: 6, 4
- Galactose metabolism: 5, 4
- Glutathione metabolism: 5, 5
- Nitrogen metabolism: 5, 6
- beta-Alanine metabolism: 5, 4
- Phenylalanine metabolism: 5, 6
- Vitamin B6 metabolism: 5, 4
- Drug metabolism - cytochrome P450: 5, 7
- Glycerolipid metabolism: 4, 4
- Methane metabolism: 4, 5
- Geraniol degradation: 4, 3
- Drug metabolism - other enzymes: 4, 3
- Biotin metabolism: 3, 3
- Citrate cycle (TCA cycle): 3, 2
- D-Glutamine and D-glutamate metabolism: 3, 3
- Peptidoglycan biosynthesis: 3, 3
- Sulfur metabolism: 3, 5
- Tyrosine metabolism: 3, 3
- Butanoate metabolism: 3, 2
- Sphingolipid metabolism: 3, 2
- D-Alanine metabolism: 2, 2
- Propanoate metabolism: 2, 2
- Taurine and hypotaurine metabolism: 2, 2
- Sesquiterpenoid and triterpenoid biosynthesis: 2, 1
- arsenic detoxification (mammals): 2, 2
- Selenocompound metabolism: 2, 1
- Biosynthesis of unsaturated fatty acids: 2, 2
- Limonene and pinene degradation: 2, 1
- Naphthalene degradation: 2, 1
- Chloroalkane and chloroalkene degradation: 2, 1
- Penicillin and cephalosporin biosynthesis: 2, 4
- Glycosphingolipid biosynthesis - ganglio series: 2, 2
- long-chain fatty acid activation: 2, 5
- Ascorbate and aldarate metabolism: 2, 1
- Inositol phosphate metabolism: 2, 1
- ketogluconate metabolism: 2, 1
- Butirosin and neomycin biosynthesis: 2, 1
- tetrahydropteridine recycling: 2, 1
- C4 photosynthetic carbon assimilation cycle, NAD-ME type: 2, 0
- glycerol degradation I: 2, 0
- Carbon fixation pathways in prokaryotes: 1, 2
- superpathway of chorismate metabolism: 1, 1
- hydrogen oxidation II (aerobic, NAD): 1, 5
- hydrogen oxidation III (anaerobic, NADP): 1, 5
- Lysine degradation: 1, 1
- L-lysine biosynthesis I: 1, 1
- superoxide radicals degradation: 1, 1
- (aminomethyl)phosphonate degradation: 1, 1
- pentose phosphate pathway (oxidative branch) I: 1, 1
- beta-alanine biosynthesis II: 1, 1
- UREA CYCLE: 1, 2
- Glycogen and sucrose metabolism: 1, 1
- Pentose and glucuronate interconversions: 1, 1
- rubber biosynthesis: 1, 1
- superpathway of ergosterol biosynthesis I: 1, 1
- arsenate detoxification IV (mycothiol): 1, 1
- NAD de novo biosynthesis IV (anaerobic): 1, 1
- vancomycin resistance I: 1, 1
- Vitamin B12 metabolism: 1, 1
- Polyprenyl Metabolism: 1, 1
- Transport, extracellular: 1, 2
- S-methyl-5-thio-alpha-D-ribose 1-phosphate degradation II: 1, 1
- Ethylbenzene degradation: 1, 2
- Primary bile acid biosynthesis: 1, 2
- unsaturated, even numbered fatty acid beta-oxidation: 1, 1
- Toluene degradation: 1, 1
- Retinol metabolism: 1, 1
- erythro-tetrahydrobiopterin biosynthesis I: 1, 1
- Puromycin biosynthesis: 1, 1
- L-valine degradation I: 1, 1
- pyruvate fermentation to hexanol (engineered): 1, 1
- octane oxidation: 1, 5
- superpathway of fatty acid biosynthesis II (plant): 1, 5
- fatty acid salvage: 1, 5
- Caprolactam degradation: 1, 1
- lactose degradation II: 1, 1
- N-Glycan biosynthesis: 1, 4
- Steroid hormone biosynthesis: 1, 1
- succinoglycan biosynthesis: 1, 3
- Synthesis and degradation of ketone bodies: 1, 1
- Phenylpropanoid biosynthesis: 1, 1
- superpathway of (Kdo)2-lipid A biosynthesis: 1, 1
- Tropane, piperidine and pyridine alkaloid biosynthesis: 1, 1
- choline-O-sulfate degradation: 1, 1
- hypusine biosynthesis: 1, 1
- phenylmercury acetate degradation: 1, 1
- Transport, Outer Membrane: 1, 0
- Inorganic Ion Transport and Metabolism: 1, 0
- Transport, periplasmatic: 1, 0
- TCA cycle IV (2-oxoglutarate decarboxylase): 1, 1

Biomass reaction Biomass Formation Dark Phase: 30 H2O + 0.01592 NAD + 0.0005083 NADH + 30.1208 ATP + 0.001715 AMP + 1.286e-05 NADP + 0.0007349 NADPH + 0.14358 L-Alanyl-tRNA + 0.0727646 Asn-tRNA(Asn) + 0.0742772 L-Aspartyl-tRNA(Asp) + 0.01531 UDP-glucose + 0.120776 UTP + 0.074024 CTP + 0.033728 TTP + 0.003736 Acetyl-CoA + 0.008573 CoA + 0.0504848 L-Arginyl-tRNA + 0.0765566 L-Prolyl-tRNA(Pro) + 0.001041 FAD + 0.0160947 L-Cysteinyl-tRNA(Cys) + 0.0260067 L-Methionyl-tRNA + 0.001076 10-Formyltetrahydrofolate + 0.074024 GTP + 0.001076 5-10-Methylenetetrahydrofolate + 0.0695168 Gln-tRNA(Gln) + 0.0878717 L-Glutamyl-tRNA-Glu + 0.166772 Glycyl-tRNA(Gly) + 0.118381 L-Seryl-tRNA(Ser) + 0.0942921 L-Threonyl-tRNA(Thr) + 0.0238794 L-Histidyl-tRNA(His) + 0.000108673 1,2-Diacyl-3-beta-D-galactosyl-sn-glycerol (n-C14) + 2.2416e-05 Digalactosyl-diacylglycerol(n-C14) + 0.000999789 1,2-Diacyl-3-beta-D-galactosyl-sn-glycerol (n-C16) + 0.000206227 Digalactosyl-diacylglycerol(n-C16) + 0.000152142 1,2-Diacyl-3-beta-D-galactosyl-sn-glycerol (n-C16:1) + 3.13824e-05 Digalactosyl-diacylglycerol(n-C16:1) + 2.17345e-05 1,2-Diacyl-3-beta-D-galactosyl-sn-glycerol (n-C18:0) + 4.4832e-06 Digalactosyl-diacylglycerol(n-C18:0) + 8.69382e-05 1,2-Diacyl-3-beta-D-galactosyl-sn-glycerol (n-C18:1) + 1.79328e-05 Digalactosyl-diacylglycerol(n-C18:1) + 0.000108673 1,2-Diacyl-3-beta-D-galactosyl-sn-glycerol (n-C18:2) + 2.2416e-05 Digalactosyl-diacylglycerol(n-C18:2) + 0.000695505 1,2-Diacyl-3-beta-D-galactosyl-sn-glycerol (n-C18:3) + 0.000143462 Digalactosyl-diacylglycerol(n-C18:3) + 2.97684e-05 Phosphatidylglycerol (dioctadec-9-12-dienoyl, n-C18:2) + 0.000190518 Phosphatidylglycerol (dioctadec-9-12-15-trienoyl, n-C18:3) + 2.97684e-05 Phosphatidylglycerol ditetradecanoyl + 0.00027387 Phosphatidylglycerol dihexadecanoyl + 4.16758e-05 Phosphatidylglycerol dihexadec-9-enoyl + 5.95369e-06 Phosphatidylglycerol dioctadecanoyl + 2.38147e-05 Phosphatidylglycerol dioctadec-11-enoyl + 0.0746985 L-Lysyl-tRNA + 0.292671 dTDP-rhamnose + 0.000580869 Chlorophyll a + 0.000308517 (3Z)-Phycocyanobilin + 0.033728 dATP + 0.020672 dCTP + 0.020672 dGTP + 0.4114 Glycogen + 0.0354079 L-Tyrosyl-tRNA(Tyr) + 0.0488713 L-Phenylalanyl-tRNA(Phe) + 0.013654 L-Tryptophanyl-tRNA(Trp) + 0.111643 L-Isoleucyl-tRNA(Ile) + 0.164565 L-Leucyl-tRNA + 0.101207 L-Valyl-tRNA(Val) + 0.000657139 beta-Carotene + 0.000310088 Zeaxanthin + 0.000232391 (3R,2'S)-Myxol 2'-(2,4-di-O-methyl-alpha-L-fucoside) + 0.08798 Cyanophycin dimer + 1.84708e-05 Sulfoquinovosyldiacylglycerol (n-C14:0) + 0.000169931 Sulfoquinovosyldiacylglycerol (n-C16:0) + 2.58591e-05 Sulfoquinovosyldiacylglycerol (n-C16:1) + 3.69415e-06 Sulfoquinovosyldiacylglycerol (n-C18:0) + 1.47766e-05 Sulfoquinovosyldiacylglycerol (n-C18:1) + 1.84708e-05 Sulfoquinovosyldiacylglycerol (n-C18:2) + 0.000118213 Sulfoquinovosyldiacylglycerol (n-C18:3) + 0.001408 Succinyl-CoA + 0.000320229 Echinenone => 30 ADP + 30 Phosphate + 0.14358 tRNA(Ala) + 0.0727646 tRNA(Asn) + 0.0742772 tRNA(Asp) + 0.0504848 tRNA(Arg) + 0.0765566 tRNA(Pro) + 0.0160947 tRNA(Cys) + 0.0260067 tRNA(Met) + 0.0695168 tRNA(Gln) + 0.0878717 tRNA-Glu + 0.166772 tRNA(Gly) + 0.118381 tRNA(Ser) + 0.0942921 tRNA(Thr) + 0.0238794 tRNA(His) + 0.0746985 tRNA(Lys) + 0.0354079 tRNA(Tyr) + 0.0488713 tRNA(Phe) + 0.013654 tRNA(Trp) + 0.111643 tRNA(Ile) + 0.164565 tRNA(Leu) + 0.101207 tRNA(Val)

Biomass reaction Biomass Formation Dark Phase: 30 H2O + 0.01592 NAD + 0.0005083 NADH + 30.1208 ATP + 0.001715 AMP + 1.286e-05 NADP + 0.0007349 NADPH + 0.273906 L-Alanyl-tRNA + 0.138812 Asn-tRNA(Asn) + 0.141698 L-Aspartyl-tRNA(Asp) + 0.01531 UDP-glucose + 0.120776 UTP + 0.074024 CTP + 0.033728 TTP + 0.003736 Acetyl-CoA + 0.008573 CoA + 0.0963094 L-Arginyl-tRNA + 0.146046 L-Prolyl-tRNA(Pro) + 0.001041 FAD + 0.0307037 L-Cysteinyl-tRNA(Cys) + 0.0496129 L-Methionyl-tRNA + 0.001076 10-Formyltetrahydrofolate + 0.074024 GTP + 0.001076 5-10-Methylenetetrahydrofolate + 0.132617 Gln-tRNA(Gln) + 0.167632 L-Glutamyl-tRNA-Glu + 0.318149 Glycyl-tRNA(Gly) + 0.225835 L-Seryl-tRNA(Ser) + 0.17988 L-Threonyl-tRNA(Thr) + 0.0455546 L-Histidyl-tRNA(His) + 0.000108673 1,2-Diacyl-3-beta-D-galactosyl-sn-glycerol (n-C14) + 2.2416e-05 Digalactosyl-diacylglycerol(n-C14) + 0.000999789 1,2-Diacyl-3-beta-D-galactosyl-sn-glycerol (n-C16) + 0.000206227 Digalactosyl-diacylglycerol(n-C16) + 0.000152142 1,2-Diacyl-3-beta-D-galactosyl-sn-glycerol (n-C16:1) + 3.13824e-05 Digalactosyl-diacylglycerol(n-C16:1) + 2.17345e-05 1,2-Diacyl-3-beta-D-galactosyl-sn-glycerol (n-C18:0) + 4.4832e-06 Digalactosyl-diacylglycerol(n-C18:0) + 8.69382e-05 1,2-Diacyl-3-beta-D-galactosyl-sn-glycerol (n-C18:1) + 1.79328e-05 Digalactosyl-diacylglycerol(n-C18:1) + 0.000108673 1,2-Diacyl-3-beta-D-galactosyl-sn-glycerol (n-C18:2) + 2.2416e-05 Digalactosyl-diacylglycerol(n-C18:2) + 0.000695505 1,2-Diacyl-3-beta-D-galactosyl-sn-glycerol (n-C18:3) + 0.000143462 Digalactosyl-diacylglycerol(n-C18:3) + 2.97684e-05 Phosphatidylglycerol (dioctadec-9-12-dienoyl, n-C18:2) + 0.000190518 Phosphatidylglycerol (dioctadec-9-12-15-trienoyl, n-C18:3) + 2.97684e-05 Phosphatidylglycerol ditetradecanoyl + 0.00027387 Phosphatidylglycerol dihexadecanoyl + 4.16758e-05 Phosphatidylglycerol dihexadec-9-enoyl + 5.95369e-06 Phosphatidylglycerol dioctadecanoyl + 2.38147e-05 Phosphatidylglycerol dioctadec-11-enoyl + 0.142502 L-Lysyl-tRNA + 0.292671 dTDP-rhamnose + 0.00119755 Chlorophyll a + 0.000911914 (3Z)-Phycocyanobilin + 0.033728 dATP + 0.020672 dCTP + 0.020672 dGTP + 0.4114 Glycogen + 0.0675473 L-Tyrosyl-tRNA(Tyr) + 0.0932313 L-Phenylalanyl-tRNA(Phe) + 0.0260477 L-Tryptophanyl-tRNA(Trp) + 0.21298 L-Isoleucyl-tRNA(Ile) + 0.31394 L-Leucyl-tRNA + 0.193071 L-Valyl-tRNA(Val) + 0.000864265 beta-Carotene + 0.000407825 Zeaxanthin + 0.000305639 (3R,2'S)-Myxol 2'-(2,4-di-O-methyl-alpha-L-fucoside) + 0.08798 Cyanophycin dimer + 1.84708e-05 Sulfoquinovosyldiacylglycerol (n-C14:0) + 0.000169931 Sulfoquinovosyldiacylglycerol (n-C16:0) + 2.58591e-05 Sulfoquinovosyldiacylglycerol (n-C16:1) + 3.69415e-06 Sulfoquinovosyldiacylglycerol (n-C18:0) + 1.47766e-05 Sulfoquinovosyldiacylglycerol (n-C18:1) + 1.84708e-05 Sulfoquinovosyldiacylglycerol (n-C18:2) + 0.000118213 Sulfoquinovosyldiacylglycerol (n-C18:3) + 0.001408 Succinyl-CoA + 0.000421163 Echinenone => 30 ADP + 30 Phosphate + 0.273906 tRNA(Ala) + 0.138812 tRNA(Asn) + 0.141698 tRNA(Asp) + 0.0963094 tRNA(Arg) + 0.146046 tRNA(Pro) + 0.0307037 tRNA(Cys) + 0.0496129 tRNA(Met) + 0.132617 tRNA(Gln) + 0.167632 tRNA-Glu + 0.318149 tRNA(Gly) + 0.225835 tRNA(Ser) + 0.17988 tRNA(Thr) + 0.0455546 tRNA(His) + 0.142502 tRNA(Lys) + 0.0675473 tRNA(Tyr) + 0.0932313 tRNA(Phe) + 0.0260477 tRNA(Trp) + 0.21298 tRNA(Ile) + 0.31394 tRNA(Leu) + 0.193071 tRNA(Val)